Pathway figure: Different self-incompatibility systems
Paper: Molecular insights into self-incompatibility systems: From evolution to breeding. Diyang Zhang, et al. Plant Commun. 2024 Feb 12;5(2):100719. PMC10873884, F3
Automatic matches of the figure's words to Homo sapiens gene names (unchecked): PGAP1, MAPK9, FER, ROS1, GLO1, PLD1

Caption: Mechanisms of different self-incompatibility systems.(A) Papaveraceae GSI. The interaction between PrpS and PrsS activates Ca2+-dependent signaling events, including an increase in cytosolic free Ca2+ and ROS, a reduction in ATP depletion and acidification of the cytosol, the inhibition of soluble inorganic pyrophosphatase P26.1, and the initiation of two key regulators of SI-PCD, MAPK9 and caspase-3-like/DEVDase, thereby resulting in programmed cell death of self-pollen.(B)Brassica SSI. Phosphorylated SRK/MLPK activates ARC1, which targets three compatibility factors, EXO70A1, GLO1, and PLDα1, for degradation. A second signaling pathway is mediated by the FER–Rac/Rop–Rboh module, which triggers a rapid increase in NADPH oxidase–produced ROS, leading to self-pollen rejection.(C)Arabidopsis SSI. The SRK/SCR interaction triggers a rapid increase in cytosolic free Ca2+ and the activation of autophagy, eventually resulting in inhibition of compatibility factors for pollen acceptance.(D)Primula HSI. SI occurs in short (S)-style morphs with stigmas positioned above the anther or long (L)-style morphs with stigmas situated below the anther. In the S-morph, the cytochrome P450 CYP734A50 inhibits cell elongation by repressing brassinosteroid.
